Pathway figure: Gene Expression during the Generation and Activation of Mouse Neutrophils: Implication of Novel Functional and Regulatory Pathways
Paper: Gene Expression during the Generation and Activation of Mouse Neutrophils: Implication of Novel Functional and Regulatory Pathways. Jeffrey A. Ericson, et al. PLoS One. 2014;9(10):e108553. PMC4184787, F2
Possible Homo sapiens genes, matched automatically to the figure's text: PLTP, CTSB, SOAT2, NCEH1, MGST2, IL18, IRF3, TG, SF
Possible Mus musculus genes, matched automatically to the figure's text: Pltp, Ctsb, Soat2, Nceh1, Mgst2, Il18, Il1, Irf3, Tg

Caption: (A–H). Heat maps show mean expression in neutrophils from blood (BL), synovial fluid (SF), or peritonitis induced by uric acid (UA) or thioglycollate (TG). Mean expression across all four conditions was placed at the center of the gradient (white) for each gene. Red indicates increased expression, and blue indicates decreased expression. The full color gradient for each gene represents an 8-fold difference in expression. Lists of genes of interest were compiled using the KEGG and Ingenuity databases as well as literature reviews; only genes showing at least 2-fold differences in expression comparing conditions and with Q<0.05 by ANOVA are shown. In the pathway diagrams, up-regulated genes are shown in red, and down-regulated genes are shown in green. A. Uptake and metabolism of lipoproteins. B. Nr4a-family transcription factors. C. Glutathione metabolism. D. Synthesis of and response to leukotrienes and prostaglandins. E. Antigen processing and presentation via MHC class II. F. Genes related to apoptosis. G. NFκB subunits and proximal regulators of NFκB. H. Genes related to signaling by innate immune receptors for microbial products. I. Expression of H3 histone genes (Hist1h3a, b, c, d, e, g, h, I, and Hist2h3b and 3c1) in neutrophil populations. Mean ± SD of these 10 genes (black) declined after release from bone marrow (BM) to blood (BL) and further after activation (SF, UA, TG). Mean ± SD among 198 non-neutrophil populations is shown for comparison. Although it is not apparent from this plot, the lowest expression among non-neutrophils exceeded the highest expression in UA or TG neutrophils. Expression of genes for the “replacement” H3 histones, shown in red and blue, was maintained after neutrophil maturation and activation, at levels similar to non-neutrophils.
